Drug group: Flupentixol
KEGG drug group DG00893

[Class]
Neuropsychiatric agent
DG01478  Dopamine antagonist

[Members]
D01044  Flupentixol (INN)
D02236  Flupentixol dihydrochloride (JAN)
D07976  Flupentixol decanoate

[Comment]
ATC code: N05AF01
